superpathway of fumitremorgin biosynthesis

11 reactions in ModelSEED biochemistry, ordered through shared intermediates.

1. unnamed reaction (rxn46398): 2 ATP + L-Tryptophan + L-Proline => 2 ADP + 2 Phosphate + 2 H+ + Brevianamide F
2. dimethylallyl-diphosphate:brevianamide-F dimethylallyl-C-2-transferase (rxn40168): DMAPP + Brevianamide F => PPi + Tryprostatin B. EC 2.5.1.106
3. unnamed reaction (rxn45466): O2 + Reduced flavin + Tryprostatin B <=> 2 H2O + H+ + Flavin + demethoxyfumitremorgin C
4. unnamed reaction (rxn41848): demethoxyfumitremorgin C => Fumitremorgin C
5. unnamed reaction (rxn48048): 2 O2 + 2 Reduced flavin + Fumitremorgin C <=> 2 H2O + 2 H+ + 2 Flavin + 12alpha,13alpha-Dihydroxyfumitremorgin C. EC 1.14.14.119
6. dimethylallyl-diphosphate:12alpha,13alpha-dihydroxyfumitremorgin C dimethylallyl-N-1-transferase (rxn40251): DMAPP + 12alpha,13alpha-Dihydroxyfumitremorgin C <=> PPi + Fumitremorgin B. EC 2.5.1.110
7. unnamed reaction (rxn48119): 2 O2 + 2-Oxoglutarate + Donor-H2 + Fumitremorgin B <=> H2O + CO2 + Succinate + Verruculogen + Acceptor. EC 1.14.11.38
8. dimethylallyl-diphosphate:verruculogen dimethylallyl-O-transferase (rxn40169): DMAPP + Verruculogen => PPi + Fumitremorgin A. EC 2.5.1.107
9. S-adenosyl-L-methionine:6-hydroxytryprostatin B O-methyltransferase (rxn40344): S-Adenosyl-L-methionine + 6-Hydroxytryprostatin B <=> S-Adenosyl-homocysteine + H+ + Tryprostatin A. EC 2.1.1.293
10. unnamed reaction (rxn41758): O2 + Reduced flavin + Tryprostatin A <=> 2 H2O + H+ + Flavin + Fumitremorgin C. EC 1.14.19.71
11. unnamed reaction (rxn46176): O2 + Reduced flavin + Tryprostatin B <=> H2O + H+ + Flavin + 6-Hydroxytryprostatin B. EC 1.14.14.118

Classes: Alkaloid Biosynthesis; Nitrogen-Containing Secondary Compound Biosynthesis; Secondary Metabolite Biosynthesis

Contains: fumitremorgin A biosynthesis; fumitremorgin C biosynthesis